Possible Homo sapiens genes, matched automatically to the figure's text: TCEA1, AGTR1, STAT3, COL6A1, COL6A2, COL6A3, COL6A5, COL6A6, COL7A1, COL8A1, COL8A2, COL9A1, COL9A2, COL9A3, COL10A1, COL11A1, COL11A2, COL12A1, COL13A1, COL14A1, COL15A1, COL16A1, COL17A1, COL18A1, COL19A1, COL20A1, COL21A1, COL22A1, COL23A1, COL24A1, COL25A1, COL26A1, COL27A1, COL28A1, COL1A1, COL1A2, COL4A1, COL4A2, COL4A3, COL4A4, COL4A5, COL4A6, COL5A1, COL5A2, COL5A3, MAPK3, MAPK1, LOX, PHB2, SIL1

Caption: A diagram illustrating the mechanism by which upregulation of LOX promotes renal fibrosis. Injury to kidneys led to activation of β‐arrestin/ERK biased signaling pathway and the downstream transcription factor STAT3 nuclear sublocation, which can bind to the promoter of LOX and increase its transcription, resulting in collagen over cross‐linking. Targeting LOX with its inhibitor BAPN significantly suppressed IRI‐induced collagen over cross‐linking by decreasing LOX expression and activity, resulting in a decrease in renal fibrosis.
Paper: Lysyl oxidase promotes renal fibrosis via accelerating collagen cross‐link driving by β‐arrestin/ERK/STAT3 pathway. Xiaoqin Zhang, et al. FASEB J. 2022 Aug;36(8):e22427. PMC9544652, F7
Pathway figure: Lysyl oxidase promotes renal fibrosis via accelerating collagen cross‐link driving by B‐arrestin/ERK/STAT3 pathway
